Pathway figure: Summary of the impact of keratins on the Notch1 signalling pathway
Paper: Keratins regulate colonic epithelial cell differentiation through the Notch1 signalling pathway. Iris A K Lähdeniemi, et al. Cell Death Differ. 2017 Jun;24(6):984-996. PMC5442467, F8
Possible Homo sapiens genes, matched automatically to the figure's text: HEY2, HEY1, NOTCH1

Caption: Summary of the impact of keratins on the Notch1 signalling pathway. K8/K18 bind Notch1, which increases NICD levels and enhances transcription of Notch1 target genes Hey1 and Hey2. Therefore, the lack of K8 in the K8−/− colon leads to decreased levels of FLN and NICD, and thus decreased target gene transcription. The lack of keratins leads to a Notch1-dependent shift in colonic epithelial cell differentiation with elevated number of goblet cells and EEC and a decreased number of enterocytes
